SynGO synapse annotation of orb2
Organism: Drosophila melanogaster
Type: Gene Ontology causal activity model
Rationale: orb2-GFP is detected both pre- and post-synaptically in the mushroom body calyx by immuno-EM using anti-GFP antibodies. In addition, the paper provides evidence of impaired long-term memory in Orb2 mutants, suggesting a role in synaptic plasticity (Fig. 3-4). Both conclusions are supported by Majumdar et al., Cell 2012, and the loss of long.term memory also in Keleman et al., Nat. Neurosci 2007. Note that the fruit fly has only two CPEB isoforms agains four in mammals. Orb2 could equally be the functional ortholog of CPEB2, CPEB3, or CPEB4 (or all three at the same time).. Experimental description: Adult flies; Canton S background.
Gene products: orb2

Annotated activities:
1. activity of orb2 [electron microscopy, knockout: PMID 23083740]
   occurs in: presynapse (part of brain) [PMID 23083740]